Reaction: H2O + 1-Naphthylbutanoic acid <-> Butanoate + alpha-Naphthol (SABIO-RK)
MetaNetX Reaction: MNXR129981

Aspergillus awamori: feruloyl esterase (EC 3.1.1.73).
  H2O + 1-Naphthylbutanoic acid => Butanoate + alpha-Naphthol; rate law Michaelis-Menten; recombinant; pH 5, 37 °C; kcat 2.33 ± 0.064 s^-1, Km(1-Naphthylbutanoic acid) 0.00033 ± 1.4e-05 M, kcat/Km(1-Naphthylbutanoic acid) 7050 M^-1 s^-1
Homo sapiens: carboxylesterase (EC 3.1.1.1), CES1 (P23141). Source: Human monocyte carboxylesterase. Purification and kinetics (PMID 2246262).
  H2O + 1-Naphthylbutanoic acid => alpha-Naphthol + Butanoate; tissue monocyte; recombinant; pH 7.2, 25 °C; Vmax 0.0002333 katal g^-1, Km(1-Naphthylbutanoic acid) 0.00033 M